mesotrione
organism not stated, Comparative Toxicogenomics Database, MeSH C432907

Mesotrione results in decreased activity of protein:
- HPD (PMID 11488774)

Effects on cell and tissue processes:
- mesotrione results in decreased carotenoid biosynthetic process (PMID 27715053)
- mesotrione results in decreased plastoquinone biosynthetic process (PMID 27715053)
